One subsystem of Sco-GEM, a genome-scale metabolic model of Streptomyces coelicolor A3(2): 2 reactions and 3 genes.
The model file names no subsystems; reactions are grouped by the subsystem or pathway that their identifiers have in BiGG, VMH, KEGG or MetaCyc, so a group may be only a fragment of its pathway.

reaction | equation | compartment | EC | gene rule | PMID
glutarate semialdehyde dehydrogenase | H2O + NADP+ + 5-Oxopentanoate => Glutarate + 2 H+ + NADPH | cytoplasm | - | SCO7035 | -
succinyl-CoA-glutarate CoA-transferase | Glutarate + Succinyl-CoA => Glutaryl-CoA + Succinate | cytoplasm | 2.8.3.13 | G_SCO0362 or G_SCO3130 | -

Genes: SCO7035, G_SCO0362, G_SCO3130

Subsystem: L-lysine degradation IV